Reaction: H2O + P1,P4-Bis(5'-adenosyl) tetraphosphate <-> ATP + AMP (SABIO-RK)
Pathways: Metabolic pathways; Purine metabolism
KEGG Reaction: R00184
MetaNetX Reaction: MNXR95857
Rhea Reaction: 32040
MetaCyc Reaction: RXN-12820

Arabidopsis thaliana: In phosphorous-containing anhydrides (EC 3.6.1), NUDT26 (Q9CAF2). Source: Molecular characterization of organelle-type Nudix hydrolases in Arabidopsis (PMID 18815383).
  - P1,P4-Bis(5'-adenosyl) tetraphosphate + H2O => AMP + ATP; tissue leaf; cofactor Mg2+
Arabidopsis thaliana: 8-oxo-dGTP diphosphatase (EC 3.6.1.55), NUDT25 (Q9C6Z2). Source: AtNUDX1, an 8-oxo-7,8-dihydro-2'-deoxyguanosine 5'-triphosphate pyrophosphohydrolase, is responsible for eliminating oxidized nucleotides in Arabidopsis (PMID 17804481).
  - H2O + P1,P4-Bis(5'-adenosyl) tetraphosphate => ATP + AMP; cofactor Mg2+
Caenorhabditis elegans: bis(5'-nucleosyl)-tetraphosphatase (asymmetrical) (EC 3.6.1.17).
  - H2O + P1,P4-Bis(5'-adenosyl) tetraphosphate => ATP + AMP; rate law Noncompetitive inhibition; recombinant; 30 °C; Ki(F-) 2.5e-05 M
  - H2O + P1,P4-Bis(5'-adenosyl) tetraphosphate => AMP + ATP; rate law Competitive inhibition; recombinant; 30 °C; Ki(Adenosine 5'-tetraphosphate) 1e-08 M
Caenorhabditis elegans: bis(5'-nucleosyl)-tetraphosphatase (asymmetrical) (EC 3.6.1.17), ndx-4 (Q9U2M7). Source: Cloning, characterisation and crystallisation of a diadenosine 5',5'''-P(1),P(4)-tetraphosphate pyrophosphohydrolase from Caenorhabditis elegans (PMID 11738085).
  - H2O + P1,P4-Bis(5'-adenosyl) tetraphosphate => ATP + AMP; recombinant; 30 °C; Km(P1,P4-Bis(5'-adenosyl) tetraphosphate) 7e-06 M, concentration(P1,P4-Bis(5'-adenosyl) tetraphosphate) 0 to 5e-05 M, kcat 27 s^-1, concentration(unknown compound) 1e-05 mg/ml
Deinococcus radiodurans: bis(5'-nucleosyl)-tetraphosphatase (asymmetrical) (EC 3.6.1.17), DR_2356 (Q9RRX6). Source: Nudix hydrolases that degrade dinucleoside and diphosphoinositol polyphosphates also have 5-phosphoribosyl 1-pyrophosphate (PRPP) pyrophosphatase activity that generates the glycolytic activator ribose 1,5-bisphosphate (PMID 12370170).
  - H2O + P1,P4-Bis(5'-adenosyl) tetraphosphate => AMP + ATP; pH 8.5, 37 °C; Km(P1,P4-Bis(5'-adenosyl) tetraphosphate) 3e-05 M, kcat 0.035 s^-1, concentration(unknown compound) 0.007 mg/ml, kcat/Km(P1,P4-Bis(5'-adenosyl) tetraphosphate) 1200 M^-1 s^-1
Homo sapiens: Hydrolases (EC 3), APTX (Q7Z2E3). Source: Aprataxin forms a discrete branch in the HIT (histidine triad) superfamily of proteins with both DNA/RNA binding and nucleotide hydrolase activities (PMID 16547001).
  - P1,P4-Bis(5'-adenosyl) tetraphosphate + H2O => AMP + ATP; rate law Michaelis-Menten; recombinant; pH 7, 30 °C; concentration(unknown compound) 1e-06 M, Km(P1,P4-Bis(5'-adenosyl) tetraphosphate) 1.8e-05 M, concentration(P1,P4-Bis(5'-adenosyl) tetraphosphate) 2e-05 to 0.0015 M, kcat 0.0115 s^-1
  - P1,P4-Bis(5'-adenosyl) tetraphosphate + H2O => ATP + AMP; rate law Michaelis-Menten; recombinant; pH 7, 30 °C; concentration(unknown compound) 1e-06 M, Km(P1,P4-Bis(5'-adenosyl) tetraphosphate) 2.7e-05 M, concentration(P1,P4-Bis(5'-adenosyl) tetraphosphate) 2e-05 to 0.0006 M, kcat 0.0171 s^-1
  - P1,P4-Bis(5'-adenosyl) tetraphosphate + H2O => AMP + ATP; rate law Michaelis-Menten; recombinant; pH 7, 30 °C; Km(P1,P4-Bis(5'-adenosyl) tetraphosphate) 2.8e-05 M, concentration(P1,P4-Bis(5'-adenosyl) tetraphosphate) 2e-05 to 0.0006 M, concentration(unknown compound) 1e-06 M, kcat 0.0176 s^-1
  - H2O + P1,P4-Bis(5'-adenosyl) tetraphosphate => ATP + AMP; inhibited by Double-stranded DNA; rate law Inhibition; recombinant; pH 7, 30 °C; concentration(P1,P4-Bis(5'-adenosyl) tetraphosphate) 0.0005 M, concentration(Double-stranded DNA) 0 to 1.8e-06 M, Ki(Double-stranded DNA) 5e-08 M, concentration(unknown compound) 1e-06 M
  - H2O + P1,P4-Bis(5'-adenosyl) tetraphosphate => AMP + ATP; inhibited by Single-stranded DNA; rate law Inhibition; recombinant; pH 7, 30 °C; Ki(Single-stranded DNA) 3.8e-06 M, concentration(unknown compound) 1e-06 M, concentration(P1,P4-Bis(5'-adenosyl) tetraphosphate) 0.0005 M, concentration(Single-stranded DNA) 0 to 1.4e-05 M
Homo sapiens: bis(5'-nucleosyl)-tetraphosphatase (asymmetrical) (EC 3.6.1.17), NUDT2 (P50583). Source: Nudix hydrolases that degrade dinucleoside and diphosphoinositol polyphosphates also have 5-phosphoribosyl 1-pyrophosphate (PRPP) pyrophosphatase activity that generates the glycolytic activator ribose 1,5-bisphosphate (PMID 12370170).
  - H2O + P1,P4-Bis(5'-adenosyl) tetraphosphate => AMP + ATP; recombinant; pH 8.5, 37 °C; kcat/Km(P1,P4-Bis(5'-adenosyl) tetraphosphate) 1e+07 M^-1 s^-1, Km(P1,P4-Bis(5'-adenosyl) tetraphosphate) 5e-07 M, kcat 5 s^-1, concentration(unknown compound) 0.075 mg/ml
Saccharomyces cerevisiae: bis(5'-adenosyl)-triphosphatase (EC 3.6.1.29).
  - H2O + P1,P4-Bis(5'-adenosyl) tetraphosphate => AMP + ATP; rate law Michaelis-Menten; pH 7.8, 37 °C; concentration(P1,P4-Bis(5'-adenosyl) tetraphosphate) 5e-07 to 0.0005 M, Km(P1,P4-Bis(5'-adenosyl) tetraphosphate) 1.74e-05 ± 2.6e-06 M, concentration(Mg2+) 0.005 M